Pathway figure: Action of the CC-motif chemokine ligand (CCL) 2/CCR2 signaling pathway on melanin-concentrating hormone (MCH) neurons in a weight loss model induced by a central injection of lipopolysaccharide
Paper: Hypothalamic Inflammation and Energy Balance Disruptions: Spotlight on Chemokines. Ophélia Le Thuc, et al. Front Endocrinol (Lausanne). 2017;8:197. PMC5557773, Figure 2
Text mining of the figure suggests these Homo sapiens genes: CXCR4, ACKR3, CCR1, CXCL14, CCRL2, CCR2, CCR9, ACKR4, CXCR5, CXCL10, CXCL1, CCR4, CXCL9, CXCL5, CXCL8, CXCL11, CCR5, CXCR3, CXCR6, CXCR2, PF4, CXCL2, CCR3, ACKR2, CXCL3, CCL2, CD36, CXCL6, CX3CR1, CCR8, CXCL12, CCR6, PPBP, CXCR1, CXCL13, CCR10, PMCH, CCR7, XCR1

Caption: Potential action of the CC-motif chemokine ligand (CCL) 2/CCR2 signaling pathway on melanin-concentrating hormone (MCH) neurons in a weight loss model induced by a central injection of lipopolysaccharide. Hypothalamic inflammation is characterized by overexpression of inflammatory mediators such as cytokines and chemokines. It is possible that these bind to their receptors expressed by glial cells such as microglia, which then activated, can produce even more cytokines and chemokines, including CCL2. However, it is not excluded that CCL2 could act directly on MCH neurons that expressed its receptor in the lateral hypothalamus. This would result in a decreased MCH neuronal activity and in a decreased secretion of this neuropeptide, which is associated to a loss of appetite, an increased fat oxidation, likely reflecting a decrease in energy stores in adipose tissue, and thus a loss of weight. Adapted from Le Thuc and Rovère ().
